Regulator: MTNR1B
Type: protein
Organism: Homo sapiens
Identifier: P49286
Protein name: Melatonin receptor type 1B

Targets:
1. MTNR1B up-regulates the activity of GNA15 by binding. PMID 37742189, PMID 35302493
2. MTNR1B up-regulates the activity of GNAI1 by binding. PMID 31160049, PMID 35302493
3. MTNR1B up-regulates the activity of GNAI2 by binding. PMID 35302493
4. MTNR1B up-regulates the activity of GNAI3 by binding. PMID 31160049
5. MTNR1B up-regulates the activity of GNAO1 by binding. PMID 37742189, PMID 35302493, PMID 31160049
6. MTNR1B up-regulates the activity of GNAZ by binding. PMID 31160049